# Transcription initiation factor complex (TAF5, TAF6, TAF9, TAF11, TBP)

Organism: Homo sapiens

## Subunits
Transcription initiation factor TFIID subunit 11 (TAF11, UniProt Q15544). Core TAFII present in both of the previously described TFIID species which either lack or contain TAFII30 (TFIID alpha and TFIID beta respectively).
Transcription initiation factor TFIID subunit 5 (TAF5, UniProt Q15542). TAFs are components of the transcription factor IID (TFIID) complex, PCAF histone acetylase complex and TBP-free TAFII complex (TFTC). TAFs components-TIIFD are essential for mediating regulation of RNA polymerase transcription. TAF5/TAFII100 interacts strongly with the histone H4-related TAF6/TAFII80 and the histone H3-related TAF9/TAFII31, as well as a stable complex comprised of both TAF5/TAFII80 and TAF6/TAFII31. Apparently weaker interactions of TAF5/TAFII100 with TBP, TAF1/TAFII250, TAF11/TAFII28, and TAF12/TAFII20, but not TAF7/TAFII55, also have been observed.
Transcription initiation factor TFIID subunit 6 (TAF6, UniProt P49848). TAFs are components of the transcription factor IID (TFIID) complex, PCAF histone acetylase complex and TBP-free TAFII complex (TFTC). TIIFD is multimeric protein complex that plays a central role in mediating promoter responses to various activators and repressors.
Transcription initiation factor TFIID subunit 9 (TAF9, UniProt Q16594). Essential for cell viability. TAF9 and TAF9B are involved in transcriptional activation as well as repression of distinct but overlapping sets of genes. May have a role in gene regulation associated with apoptosis. TAFs are components of the transcription factor IID (TFIID) complex, the TBP-free TAFII complex (TFTC), the PCAF histone acetylase complex and the STAGA transcription coactivator-HAT complex. TFIID or TFTC are essential for the regulation of RNA polymerase II-mediated transcription.
TATA-box-binding protein (TBP, UniProt P20226). General transcription factor that functions at the core of the DNA-binding multiprotein factor TFIID. Binding of TFIID to the TATA box is the initial transcriptional step of the pre-initiation complex (PIC), playing a role in the activation of eukaryotic genes transcribed by RNA polymerase II. Component of the transcription factor SL1/TIF-IB complex, which is involved in the assembly of the PIC (preinitiation complex) during RNA polymerase I-dependent transcription. The rate of PIC formation probably is primarily dependent on the rate of association of SL1 with the rDNA promoter. SL1 is involved in stabilization of nucleolar transcription factor 1/UBTF on rDNA.